A KEGG ortholog group

[Pathways]
* Methane metabolism (map00680)
* Metabolic pathways (map01100)
* Microbial metabolism in diverse environments (map01120)
* Two-component system (map02020)

[Functional classification]
* KEGG Orthology (KO) > Brite Hierarchies > Protein families: signaling and cellular processes > Transporters
* Transporters > Other transporters > Transmembrane electron carriers

The ortholog described above: trimethylamine-N-oxide reductase (cytochrome c), cytochrome c-type subunit TorC
KEGG ortholog K03532
Symbol: torC

[Genes in model organisms]
* Escherichia coli K-12 MG1655: torC

[Cross-references]
* COG: COG3005
* TC: 5.A.3.4

[References]
* Mejean V et al. TMAO anaerobic respiration in Escherichia coli: involvement of the tor operon. Mol Microbiol 11:1169-79 (1994) PMID:8022286
